Candidate Homo sapiens genes, from OCR of the figure and alias matching: EBP, IGF1R, IRS1, IGF1

Caption: Schematic representation of the interplay between leptin, IGF-1 and Aβ42. Leptin activates JAK2/STAT5 pathway (1), resulting in increased levels of p-Tyr694 STAT5 in the cytosol (2) and its translocation into the nucleus (3). Increased levels of p-Tyr694 STAT5 in the nucleus leads to increased expression of IGF-1 (4), which through an effect on IGF-1R (5), activates the Akt/mTORC1 pathway (6). Activation of mTORC1 results in the increased expression levels of the transcription factor C-EBPα (7) and its translocation to the nucleus (8). Increased nuclear levels of C-EBPα result in its increased binding to the leptin promoter and augmentation in leptin expression (9). Aβ42 inhibits the activation of the JAK2/STAT5 pathway (10) and attenuates the levels of p-Tyr694 STAT5 in the cytosol and the nucleus (11), resulting in reduced IGF-1 expression. Aβ42 also decreases mTORC1 activation and signaling (12) leading to reduction in C-EBPα levels in the cytosol and nucleus (13), effects that reduce leptin expression.
Paper: Molecular interplay between leptin, insulin-like growth factor-1, and β-amyloid in organotypic slices from rabbit hippocampus. Gurdeep Marwarha, et al. Mol Neurodegener. 2011;6:41-41. PMC3121598, F10
Pathway figure: The interplay between leptin, IGF-1 and AB42
